Reaction: beta-D-fructose 1-phosphate (MNXM1104787) + Carboxylate (MNXM739615) = D-fructose (MNXM1363862) + an acyl phosphate (MNXM1999)
Not balanced or not checked.

The same reaction in each source database:
- KEGG: Acyl phosphate + D-Fructose <=> Carboxylate + D-Fructose 1-phosphate

Names: acyl-phosphate:D-fructose phosphotransferase; acyl-phosphate--hexose phosphotransferase
EC numbers: 2.7.1.61 (acyl-phosphate--hexose phosphotransferase)
Source identifiers: KEGG R08407
MetaNetX MNXR150252
